Canonical Trk signaling pathways to the specific cellular outcomes characteristic of cancer
Oncogenic influences of neurotrophin receptors: Shedding light on Trk biology. Hawa L. Jagana, et al. Cell Rep. 2026 Feb 24;45(2). PMC13141818, F2

(A) Diagram of the PI3K/AKT pathway. Binding of neurotrophins signal phosphorylation and dimerization of Trk receptors. This causes the conversion of membrane-bound phosphatidylinositol 3,4-biphosphate (PIP2) into phosphatidylinositol 3,4,5-triphosphate (PIP3). Akt binds to PIP3, resulting in Akt activation and release to promote cell proliferation and protein synthesis. Mutations in PI3K, PIK3CA, or PIK3R1 cause hyperactivation of the pathway by inhibiting PTEN’s ability to block the conversion of PIP3 back to PIP2. This results in a feedback loop that can cause tumorigenesis.7(B) Diagram of the Ras/MAPK pathway. Binding of neurotrophins causes the phosphorylation of Trk receptors. This allows the Shc complex to bind and recruit SOS to convert GTP to GDP. GDP then binds to membrane-bound Ras, causing it to dimerize and bind Raf. The activated Raf will dimerize, recruiting MEK, resulting in the phosphorylation of ERK. Phosphorylated ERK interacts with nuclear membrane-bound Importin 7 to facilitate its entry into the nucleus, promoting cell proliferation. Activated ERK causes a feedback loop, which results in the dimerization of RAF. These dimers result in hyperactivation of the ERK pathways which deregulates cell proliferation and causes tumorigenesis.8
